MNXR185155: long-chain-fatty-acid--protein ligase

Reaction: diphosphate (MNXM11) + AMP (MNXM728294) + LuxE-long-chain-fatty-acyl-L-cysteine (MNXM744250) = ATP (MNXM3) + an [L-cysteine desulfurase] (MNXM6308) + a long-chain fatty acid (MNXM726854)
Not balanced or not checked.
EC numbers: 6.2.1.19 (long-chain-fatty-acid--protein ligase)

The same reaction in each source database:
- ModelSEED rxn43444: ATP + L-Cysteine-Desulfurases + Long-Chain-Fatty-Acids = PPi + AMP + H+ + LuxE-long-chain-fatty-acyl-L-cysteine
